HHLA2 (Homo sapiens): relations recorded in Comparative Toxicogenomics Database
This database curates links between chemicals and genes. Its gene-to-gene pairs are inferred by rule, often only because both genes are linked to the same chemical, so the cited papers may not show a direct effect.

HHLA2 is affected by 17beta-estradiol [PMID 23019147]; CGP 52608 [PMID 28238834]; S-(1,2-dichlorovinyl)-L-cysteine [PMID 35811015]; benzo[a]pyrene [PMID 27901495]; bisphenol A [PMID 31715268]; ethyl methanesulfonate [PMID 23649840]; lipopolysaccharide [PMID 35811015]; methyl methanesulfonate [PMID 23649840]; paracetamol [PMID 26690555]; valproic acid [PMID 29154799]; zoledronic acid [PMID 24714768].
HHLA2 is in a complex with RORA.